Pathway figure: Molecular mechanisms involved in leptin receptor signaling in the hypothalamus
Paper: Sympathetic nervous system in obesity-related hypertension: mechanisms and clinical implications. Graziela Z Kalil, et al. Hypertens Res. ;35(1):4-16. PMC3902842, F3
Possible Homo sapiens genes, matched automatically to the figure's text: JAK2, STAT3, IRS2
Possible Mus musculus genes, matched automatically to the figure's text: Jak2, Stat3, Irs2

Caption: Molecular mechanisms involved in leptin receptor signaling in the hypothalamus. Leptin modulates gene transcription via the activation of signal transducer and activator of transcription 3 (STAT3) proteins, phosphoinositol 3 kinase (PI3K) and mitogen-activated protein kinase (MAPK). The PI3K pathway is also involved in modulation of neuronal firing rate via activation of membrane potassium–ATP channels (KATP). IRS2, insulin receptor substrate type 2; JAK2, Janus kinase 2; LRb, long splice variant leptin receptor isoform; Shp2, sulfhydryl-domain containing protein tyrosine phosphatase.
